(2-(2',3'-dihydrobenzo(1,4)dioxin-6'-yl)-2-hydroxy-1-pyrrolidin-1-ylmethylethyl)nonanoic acid amide
organism not stated, Comparative Toxicogenomics Database, MeSH C520404

(2-(2',3'-dihydrobenzo(1,4)dioxin-6'-yl)-2-hydroxy-1-pyrrolidin-1-ylmethylethyl)nonanoic acid amide results in decreased activity of protein:
- UGCG (PMID 33639165)
